LALBA (lactalbumin alpha)
Bos taurus, PhosphoSitePlus regulatory sites

Protein type: Apoptosis; Secreted; Secreted, signal peptide; Transferase
UniProt: P00711

Modified sites with a known effect (4):
- S41 phosphorylation: LKGYGGVsLPEWVCT | domain Lys | function: molecular association, regulation; protein conformation | protein binding: IGE (disrupted); IgG (disrupted) | PMID 34655828
- T48 phosphorylation: SLPEWVCtTFHTSGY | domain Lys | function: molecular association, regulation; protein conformation | protein binding: IGE (disrupted); IgG (disrupted) | PMID 34655828
- S66 phosphorylation: AIVQNNDsTEYGLFQ | domain Lys | function: molecular association, regulation; protein conformation | protein binding: IGE (disrupted); IgG (disrupted) | PMID 34655828
- S89 phosphorylation: DDQNPHSsNICNISC | domain Lys | function: molecular association, regulation; protein conformation | protein binding: IGE (disrupted); IgG (disrupted) | PMID 34655828
